Reaction: ORF3 protein + Papain-like protease <-> ORF3 protein-Papain-like protease complex (SABIO-RK)

Hepatitis E virus: Cysteine endopeptidases (EC 3.4.22), ORF1 (Q81862), ORF3 (Q81870). Source: The Hepatitis E virus intraviral interactome (PMID 26463011).
  - Papain-like protease + ORF3 protein => ORF3 protein-Papain-like protease complex
Hepatitis E virus: Cysteine endopeptidases (EC 3.4.22), ORF3 (Q81870), ORF1 (Q81862). Source: The Hepatitis E virus intraviral interactome (PMID 26463011).
  - Papain-like protease + ORF3 protein => ORF3 protein-Papain-like protease complex
  - ORF3 protein + Papain-like protease => ORF3 protein-Papain-like protease complex